Organism: Clostridioides difficile (strain 630) (Peptoclostridium difficile)

Sub-pathway: D-glyceraldehyde 3-phosphate and glycerone phosphate from D-glucose
Step 2 of 4: Glucose-6-phosphate isomerase, gene pgi (CD630_32850), UniProt Q180C9, EC 5.3.1.9
  alpha-D-glucose 6-phosphate = beta-D-fructose 6-phosphate [RHEA:11816]
  Location: Cytoplasm
  Evidence for the pathway: by sequence model
Step 3 of 4: ATP-dependent 6-phosphofructokinase, gene pfkA (CD630_33950), UniProt Q180P4, EC 2.7.1.11
  beta-D-fructose 6-phosphate + ATP = beta-D-fructose 1,6-bisphosphate + ADP + H(+) [RHEA:16109]
  Cofactors: Mg(2+)
  Regulation: Allosterically activated by ADP and other diphosphonucleosides, and allosterically inhibited by phosphoenolpyruvate.
  Location: Cytoplasm
  Function: Catalyzes the phosphorylation of D-fructose 6-phosphate to fructose 1,6-bisphosphate by ATP, the first committing step of glycolysis.
  Evidence for the pathway: by sequence model

Sub-pathway: pyruvate from D-glyceraldehyde 3-phosphate
Step 2 of 5: Phosphoglycerate kinase, gene pgk (CD630_31730), UniProt Q181T8, EC 2.7.2.3
  (2R)-3-phosphoglycerate + ATP = (2R)-3-phospho-glyceroyl phosphate + ADP [RHEA:14801]
  Location: Cytoplasm
  Evidence for the pathway: by sequence model
Step 3 of 5: 2,3-bisphosphoglycerate-independent phosphoglycerate mutase, gene gpmI (CD630_31710), UniProt Q181T7, EC 5.4.2.12
  (2R)-2-phosphoglycerate = (2R)-3-phosphoglycerate [RHEA:15901]
  Cofactors: Mn(2+)
  Evidence for the pathway: by sequence model
Step 4 of 5: Enolase, gene eno (CD630_31700), UniProt Q181T5, EC 4.2.1.11
  (2R)-2-phosphoglycerate = phosphoenolpyruvate + H2O [RHEA:10164]
  Cofactors: Mg(2+)
  Location: Cytoplasm. Secreted. Cell surface
  Function: Catalyzes the reversible conversion of 2-phosphoglycerate (2-PG) into phosphoenolpyruvate (PEP). It is essential for the degradation of carbohydrates via glycolysis.
  Evidence for the pathway: by sequence model

Pathway: glycolysis (carbohydrate degradation) in Clostridioides difficile (strain 630) (Peptoclostridium difficile).
